NPM1: innate immunity interactions
Curated in InnateDB. Organism: Homo sapiens.

- AKT1 interacts with NPM1 (physical association). pull down, adrenal medulla cell, pheochromocytoma cell line, PMID 18931307; anti tag coimmunoprecipitation, adrenal medulla cell, pheochromocytoma cell line, PMID 18931307; affinity chromatography technology, PMID 18931307
- APP interacts with NPM1 (physical association). protein array, PMID 21832049
- Cleavage reaction involving GZMB and NPM1 (protein cleavage; GZMB as enzyme, NPM1 as enzyme target). protease assay, T cell, T-lymphocyte cell line, PMID 19103589
- Cleavage reaction involving GZMM and NPM1 (protein cleavage; GZMM as enzyme, NPM1 as enzyme target). protease assay, T cell, T-lymphocyte cell line, PMID 19103589
- Complex of 3 interactors (physical association). anti bait coimmunoprecipitation, epithelial cell, large cell lung cancer cell line, PMID 19901969
- Complex of 3 interactors (physical association). anti bait coimmunoprecipitation, epithelial cell, melanoma cell line, PMID 21245151
- EGR1 interacts with NPM1 (physical association; NPM1 dna). chromatin immunoprecipitation array, monocyte, peripheral blood, PMID 19374776
- NPM1 interacts with CXCR4 (physical association). anti tag coimmunoprecipitation, epithelial cell, embryonic kidney cell line, PMID 17715399
- NPM1 interacts with YWHAE (physical association). anti tag coimmunoprecipitation, epithelial cell, embryonic kidney cell line, PMID 20462248; affinity chromatography technology, PMID 20462248; affinity chromatography technology, PMID 23402259
- PA2G4 interacts with NPM1 (physical association). anti bait coimmunoprecipitation, kidney cell line, PMID 17951246; affinity chromatography technology, PMID 17951246
- ZNF22 interacts with NPM1 (physical association). anti tag coimmunoprecipitation, epithelial cell, embryonic kidney cell line, PMID 26186194